Relations of Homo sapiens ADCY1 in Recon X, through Pathway Commons
These relations were computed from reaction records, so a cited paper may support only one of the underlying steps.

ADCY1 catalyses a step that follows the step catalysed by NME1 [PMID 1427768, 7860067, 7959689, 8076676, 10481931, 11299302 and 7 more]; NME1-NME2 [PMID 1427768, 7860067, 7959689, 8076676, 10481931, 11299302 and 7 more]; NME2 [PMID 1427768, 7860067, 7959689, 8076676, 10481931, 11299302 and 7 more]; NME3 [PMID 1427768, 7860067, 7959689, 8076676, 10481931, 11299302 and 7 more]; NME4 [PMID 1427768, 7860067, 7959689, 8076676, 10481931, 11299302 and 7 more]; NME5 [PMID 1427768, 7860067, 7959689, 8076676, 10481931, 11299302 and 7 more]; NME6 [PMID 1427768, 7860067, 7959689, 8076676, 10481931, 11299302 and 7 more]; NME7 [PMID 1427768, 7860067, 7959689, 8076676, 10481931, 11299302 and 7 more]; NUDT2 [PMID 1427768, 7767787, 7860067, 7959689, 8076676, 9479504 and 9 more]; PKLR [PMID 1427768, 1677768, 1896471, 2001286, 2040271, 2114169 and 40 more]; PKM [PMID 1427768, 1677768, 1854723, 1896471, 2001286, 2040271 and 41 more]; SGPL1 [PMID 1459, 1427768, 7860067, 7959689, 8076676, 8132483 and 11 more]; SLC25A19 [PMID 1427768, 7860067, 7959689, 8076676, 10481931, 11226231 and 8 more]; SLC25A4 [PMID 1427768, 1677768, 2001286, 2114169, 2648994, 3104109 and 39 more]; TMEM54 [PMID 1427768, 7860067, 7959689, 8076676, 10481931, 11299302 and 7 more].
ADCY1 catalyses a step that precedes the step catalysed by ABCC4 [PMID 1427768, 7860067, 7959689, 8076676, 10481931, 11299302 and 12 more]; PDE10A [PMID 1427768, 1677768, 2001286, 2114169, 3104109, 6328915 and 60 more]; PDE11A [PMID 1427768, 1677768, 2001286, 2114169, 3104109, 6328915 and 60 more]; PDE1B [PMID 1427768, 1677768, 2001286, 2114169, 3104109, 6328915 and 60 more]; PDE1C [PMID 1427768, 1677768, 2001286, 2114169, 3104109, 6328915 and 60 more]; PDE3A [PMID 1427768, 1677768, 2001286, 2114169, 3104109, 6328915 and 60 more]; PDE4A [PMID 1427768, 1677768, 2001286, 2114169, 3104109, 6328915 and 60 more]; PDE4B [PMID 1427768, 1677768, 2001286, 2114169, 3104109, 6328915 and 60 more]; PDE4D [PMID 1427768, 1677768, 2001286, 2114169, 3104109, 6328915 and 60 more]; PDE7B [PMID 1427768, 1677768, 2001286, 2114169, 3104109, 6328915 and 60 more]; PDE8B [PMID 1427768, 1677768, 2001286, 2114169, 3104109, 6328915 and 60 more].
ADCY1 controls consumption of ATP(4-) [PMID 1427768, 1677768, 2001286, 2114169, 3104109, 6328915 and 32 more].
ADCY1 controls production of 3',5'-cyclic AMP(1-) [PMID 1427768, 1677768, 2001286, 2114169, 3104109, 6328915 and 32 more].